Organism: Brucella suis (strain ATCC 23445 / NCTC 10510)

Sub-pathway: N(2)-acetyl-L-ornithine from L-glutamate
Step 2 of 4: Acetylglutamate kinase, gene argB (BSUIS_B1021), UniProt A9WW36, EC 2.7.2.8
  N-acetyl-L-glutamate + ATP = N-acetyl-L-glutamyl 5-phosphate + ADP [RHEA:14629]
  Location: Cytoplasm
  Evidence for the pathway: by sequence model
Step 3 of 4: N-acetyl-gamma-glutamyl-phosphate reductase, gene argC (BSUIS_A0825), UniProt B0CLB5, EC 1.2.1.38
  N-acetyl-L-glutamate 5-semialdehyde + phosphate + NADP(+) = N-acetyl-L-glutamyl 5-phosphate + NADPH + H(+) [RHEA:21588]
  Location: Cytoplasm
  Evidence for the pathway: by sequence model

Sub-pathway: carbamoyl phosphate from bicarbonate
Step 1 of 1: Carbamoyl phosphate synthase small chain, gene carA (BSUIS_A1539), UniProt B0CHS0, EC 6.3.5.5
  hydrogencarbonate + L-glutamine + 2 ATP + H2O = carbamoyl phosphate + L-glutamate + 2 ADP + phosphate + 2 H(+) [RHEA:18633]
  L-glutamine + H2O = L-glutamate + NH4(+) [RHEA:15889]
  Evidence for the pathway: by sequence model

Sub-pathway: L-arginine from L-ornithine and carbamoyl phosphate
Step 2 of 3: Argininosuccinate synthase, gene argG (BSUIS_A0077), UniProt B0CII7, EC 6.3.4.5
  L-citrulline + L-aspartate + ATP = 2-(N(omega)-L-arginino)succinate + AMP + diphosphate + H(+) [RHEA:10932]
  Location: Cytoplasm
  Evidence for the pathway: by sequence model
Step 3 of 3: Argininosuccinate lyase, gene argH (BSUIS_A1821), UniProt B0CIY4, EC 4.3.2.1
  2-(N(omega)-L-arginino)succinate = fumarate + L-arginine [RHEA:24020]
  Location: Cytoplasm
  Evidence for the pathway: by sequence model

Pathway: L-arginine biosynthesis (amino-acid biosynthesis) in Brucella suis (strain ATCC 23445 / NCTC 10510).
